PRSS30P (Homo sapiens): relations recorded in Comparative Toxicogenomics Database

PRSS30P is affected by aflatoxin B1 [PMID 21632981, 21641981]; benzo[a]pyrene [PMID 21632981, 22316170, 27901495]; butanal [PMID 26079696]; pentanal [PMID 26079696]; polychlorobiphenyl [PMID 21334430]; quercetin [PMID 21632981]; valproic acid [PMID 29154799].